Organism: Pseudomonas aeruginosa PAO1
Location: Cytoplasmic
General function: cellular protein metabolic process, translational elongation, translation
Specific function: GTP binding, GTPase activity, translation elongation factor activity

Gene Ontology
Component: intracellular
Function: GTP binding; GTPase activity; translation elongation factor activity
Process: cellular protein metabolic process; translational elongation; translation

Protein: elongation factor Tu (tufA, PA4265)